Beta-catenin destruction core complex, Apc-Axin2-Gsk3a variant
Organism: Mus musculus
Complex Portal accession: CPX-457

Phosphorylates cytoplasmic beta-catenin (Ctnnb1, Q02248) in the absence of WNT-signalling, thus positively controlling its continuous proteasome-mediated degradation. Csnk1a1 phosphorylates Ctnnb1 on Ser-45 and primes successive phosphorylation of Thr-41, Ser-37, and Ser-33 by GSK3. Phosphorylation of Ctnnb1 promotes its subsequent ubiquitination which targets the protein for degradation by the proteasome. Without Wnt, Axin is also phosphorylated by GSK3, and thereby kept in an active, open conformation for beta-catenin binding and degradation. Upon Wnt stimulation, the ternary Wnt-Fz-Lrp6 complex is formed and recruits the scaffold protein Dvl and the beta-catenin destruction complex. As a result, GSK3 is inhibited, Ctnnb1 is not ubiquitinated and accumulates in the nucleus, where it acts as a coactivator for transcription factors of the Tcf/Lef family, leading to activation of Wnt responsive genes.

Properties: Axin serves as scaffold of this complex and binds directly to all complex components.

Gene Ontology: proteasome-mediated ubiquitin-dependent protein catabolic process (GO:0043161); protein serine/threonine kinase activity (GO:0004674); beta-catenin binding (GO:0008013); beta-catenin destruction complex (GO:0030877)

Components:
- Axin2 (Axin-2, UniProt O88566), 1 copy
- Gsk3a (Glycogen synthase kinase-3 alpha, UniProt Q2NL51), 1 copy
- Apc (Adenomatous polyposis coli protein, UniProt Q61315)
- Csnk1a1 (Casein kinase I isoform alpha, UniProt Q8BK63)

EC: 2.7.11.26, 2.7.11.1
Rhea reactions: RHEA:17989, RHEA:46608
Evidence: biological system reconstruction evidence based on inference from background scientific knowledge used in manual assertion (ECO:0005547)
References: PMID 23169527, PMID 25200911